# Thr_leader regulon

Organism: Shewanella woodyi ATCC 51908
Source: RegPrecise 3
Regulator type: RNA regulatory element
Size: 3 genes in 1 operons
Method: comparative genomics reconstruction; positions are relative to the first gene's start codon

Regulated operons:
- thrA-thrB-thrC. Element: AAATCGAGTTGTAAC... at -158 (score 39.2). Genes: thrA (Swoo_1270): Aspartokinase (EC 2.7.2.4) / Homoserine dehydrogenase (EC 1.1.1.3); thrB (Swoo_1271): Homoserine kinase (EC 2.7.1.39); thrC (Swoo_1272): Threonine synthase (EC 4.2.3.1).

Biological process: Threonine biosynthesis
Regulator family: RF00506
Regulog: Thr_leader - Shewanellaceae
